NAD catabolic process (Mouse)
Organism: Mus musculus
Type: Gene Ontology causal activity model
Gene products: Aox1, Nnmt, Parp14

Activities:
1. nicotinamide N-methyltransferase activity, enabled by Nnmt [mutant phenotype: PMID 24717514]
   occurs in: cytosol [PMID 9464457]
   part of: NAD+ catabolic process (primary input NAD(+)) [PMID 24717514]
   primary input: nicotinamide
   primary output: 1-methylnicotinamide
2. NAD+ poly-ADP-ribosyltransferase activity, enabled by Parp14 [mutant phenotype, sequence orthology: PMID 22841009, PMID 27796300]
   occurs in: cytosol [PMID 27796300]
   part of: NAD+ catabolic process (primary input NAD(+)) [PMID 23956424, PMID 27796300]
   primary input: NAD(+)
   primary output: nicotinamide
3. aldehyde oxidase activity, enabled by Aox1 [direct assay: PMID 4256441]
   occurs in: cytosol [PMID 10377246]
   part of: NAD+ catabolic process (primary input NAD(+)) [PMID 4256441]
   primary input: 1-methylnicotinamide
   primary output: N-methyl-6-pyridone-3-carboxamide